# Ar, androgen receptor (Mus musculus)

Lipid-related gene in the LIPID MAPS Proteome Database (LMP001566). Gene ID 11835. UniProt P19091.

Synonyms: AW320017; Tfm
Alternate names: androgen receptor; testicular feminization; dihydrotestosterone receptor; nuclear receptor subfamily 3 group C member 4
Map Location: X C3 X 42.82 cM
Function: Steroid hormone receptors are ligand-activated transcription factors that regulate eukaryotic gene expression and affect cellular proliferation and differentiation in target tissues. Transcription factor activity is modulated by bound coactivator and corepressor proteins. Transcription activation is down-regulated by NR0B2. Activated, but not phosphorylated, by HIPK3 and ZIPK/DAPK3 (By similarity). {ECO:0000250}.
Ptm: Palmitoylated by ZDHHC7 and ZDHHC21. Palmitoylation is required for plasma membrane targeting and for rapid intracellular signaling via ERK and AKT kinases and cAMP generation (By similarity). {ECO:0000250}.
Ptm: Phosphorylated in prostate cancer cells in response to several growth factors including EGF. Phosphorylation is induced by c-Src kinase (CSK). Tyr-514 is one of the major phosphorylation sites and an increase in phosphorylation and Src kinase activity is associated with prostate cancer progression (By similarity). Phosphorylation by TNK2 enhances the DNA-binding and transcriptional activity. Phosphorylation at Ser-61 by CDK9 regulates AR promoter selectivity and cell growth. Phosphorylation by PAK6 leads to AR-mediated transcription inhibition (By similarity). {ECO:0000250}.
Ptm: Sumoylated on Lys-381 (major) and Lys-500 (By similarity). Ubiquitinated. Deubiquitinated by USP26 (By similarity). 'Lys-6' and 'Lys-27'-linked polyubiquitination by RNF6 modulates AR transcriptional activity and specificity (By similarity). {ECO:0000250}.
Similarity: Belongs to the nuclear hormone receptor family. NR3 subfamily. {ECO:0000305}.
Similarity: Contains 1 nuclear receptor DNA-binding domain. {ECO:0000255 PROSITE-ProRule:PRU00407}.
Subcellular Location: Nucleus. Cytoplasm {ECO:0000250}. Note=Predominantly cytoplasmic in unligated form but translocates to the nucleus upon ligand-binding. Can also translocate to the nucleus in unligated form in the presence of GNB2L1 (By similarity). {ECO:0000250}.
Subunit: Binds DNA as a homodimer. Part of a ternary complex containing AR, EFCAB6/DJBP and PARK7. Interacts with HIPK3 and NR0B2 in the presence of androgen. The ligand binding domain interacts with KAT7/HBO1 in the presence of dihydrotestosterone. Interacts with EFCAB6/DJBP, PELP1, PQBP1, RANBP9, SPDEF, SRA1, TGFB1I1, ZNF318 and RREB1. The AR N-terminal poly-Gln region binds Ran resulting in enhancement of AR-mediated transactivation. Ran- binding decreases as the poly-Gln length increases. Interacts with ZMIZ1/ZIMP10 and ZMIZ2/ZMIP7 which both enhance its transactivation activity. Interacts with RBAK. Interacts via the ligand-binding domain with LXXLL and FXXLF motifs from NCOA1, NCOA2, NCOA3, NCOA4 and MAGEA11. Interacts with HIP1 (via coiled coil domain). Interacts with SLC30A9 and RAD54L2/ARIP4. Interacts with MACROD1. Interacts (via ligand-binding domain) with TRIM68. Interacts with TNK2. Interacts with USP26. Interacts with RNF6. Interacts (regulated by RNF6 probably through polyubiquitination) with RNF14; regulates AR transcriptional activity. Interacts with PRMT2 and TRIM24. Interacts with GNB2L1/RACK1. Interacts with RANBP10; this interaction enhances hormone-induced AR transcriptional activity. Interacts with PRPF6 in a hormone- independent way; this interaction enhances hormone-induced AR transcriptional activity. Interacts with STK4/MST1. Interacts with ZIPK/DAPK3. Interacts with LPXN. Interacts with MAK. Part of a complex containing AR, MAK and NCOA3. Interacts with CRY1. {ECO:0000269 PubMed:12058073, ECO:0000269 PubMed:15199138, ECO:0000269 PubMed:15882980, ECO:0000269 PubMed:15988012, ECO:0000269 PubMed:17911242, ECO:0000269 PubMed:22170608}.
KEGG pathways: Oocyte meiosis
GO function: androgen binding (IEA); androgen receptor activity (ISS); beta-catenin binding (ISS); enzyme binding (IPI); ligand-activated sequence-specific DNA binding RNA polymerase II transcription factor activity (ISS); POU domain binding (IDA); sequence-specific DNA binding (IDA); sequence-specific DNA binding transcription factor activity (ISS); transcription regulatory region DNA binding (ISS); zinc ion binding (IEA)
GO process: activation of prostate induction by androgen receptor signaling pathway (IMP); androgen receptor signaling pathway (IDA); cellular process (IDA); epithelial cell differentiation involved in prostate gland development (IMP); epithelial cell morphogenesis (IGI); fertilization (IMP); intracellular receptor signaling pathway (ISS); in utero embryonic development (IMP); lateral sprouting involved in mammary gland duct morphogenesis (IMP); Leydig cell differentiation (IMP); male genitalia morphogenesis (IMP); male gonad development (IMP); male somatic sex determination (IMP); mammary gland alveolus development (IMP); morphogenesis of an epithelial fold (IMP); multicellular organism growth (IGI); negative regulation of epithelial cell proliferation (IMP); negative regulation of extrinsic apoptotic signaling pathway (ISS); negative regulation of integrin biosynthetic process (ISS); organ formation (IMP); positive regulation of cell proliferation (ISS); positive regulation of insulin-like growth factor receptor signaling pathway (IMP); positive regulation of intracellular estrogen receptor signaling pathway (IMP); positive regulation of MAPK cascade (IMP); positive regulation of NF-kappaB transcription factor activity (ISS); positive regulation of phosphorylation (ISS); positive regulation of transcription, DNA-templated (ISS); positive regulation of transcription from RNA polymerase II promoter (ISS); prostate gland epithelium morphogenesis (IMP); prostate gland growth (IMP); protein oligomerization (ISO); regulation of catalytic activity (IMP); regulation of developmental growth (IMP); regulation of establishment of protein localization to plasma membrane (ISS); regulation of gene expression (IMP); regulation of prostatic bud formation (IGI); regulation of systemic arterial blood pressure (IGI); regulation of transcription, DNA-templated (IDA); regulation of transcription from RNA polymerase II promoter (IMP); reproductive structure development (IMP); reproductive system development (IGI); response to insulin (IEA); seminiferous tubule development (IMP); single fertilization (IGI); spermatogenesis (IMP); tertiary branching involved in mammary gland duct morphogenesis (IMP); transcription, DNA-templated (ISS)
GO component: axon (IEA); cytoplasm (ISS); dendrite (IEA); nuclear chromatin (ISS); nucleus (ISS); plasma membrane (IDA); protein complex (ISO)
Domains: Androgen receptor; Nuclear hormone receptor, ligand-binding; Nuclear hormone receptor, ligand-binding, core; Zinc finger, NHR/GATA-type; Zinc finger, nuclear hormone receptor-type